Reduced-hydrogenase-3 (cpd28085) in ModelSEED biochemistry

formula C3HFeN2NiOR4S4, charge 4; SMILES *[S][Ni+2]12([S]*)[H-][Fe+2]([C]#N)([C]#N)([C]#[O+])([S]1*)[S]2*

MetaCyc Reduced-hydrogenase-3

Formed in:
- Formate + Oxidized-hydrogenase-3 <=> CO2 + 6 H+ + Reduced-hydrogenase-3 (rxn22734, EC 1.1.7.-)
Consumed in:
- 7 H+ + Reduced-hydrogenase-3 <=> H2 + Oxidized-hydrogenase-3 (rxn22735)